A biosynthetic gene cluster
Organism: Micromonospora griseorubida (NCBI taxon 28040)
Biosynthetic class: PKS
Locus: AB089954.2
Annotation: completeness unknown, quality questionable.

Genes, in cluster order
- mycF (BAC57022.1; 303 aa, - strand): methyltransferase
- mycCI (BAC57023.2; 383 aa, + strand): cytochrome P450. predicted role: biosynthetic, additional; domains p450
- mycCII (BAC57024.1; 74 aa, + strand): ferredxin. predicted role: other
- mydI (BAC57025.1; 327 aa, + strand): 4-ketoreductase. predicted role: biosynthetic, additional; domain order NAD_binding_4
- mycE (BAC57026.1; 399 aa, + strand): methyltransferase
- mycD (BAC57027.1; 420 aa, + strand): glycosyltransferase. predicted role: biosynthetic, additional; domains Glyco_transf_28
- mycAI (BAC57028.1; 4307 aa, + strand): protomycinolide IV synthase 1. predicted role: biosynthetic; domain order PKS_KS(Hybrid-KS) - PKS_AT - PKS_PP - PKS_KS(Modular-KS) - PKS_AT - PKS_KR - PKS_PP - PKS_KS(Modular-KS) - PKS_AT - PKS_DH - PKS_KR - PKS_PP - PKS_Docking_Cterm
- mycAII (BAC57029.1; 1843 aa, + strand): protomycinolide IV synthase 2. predicted role: biosynthetic; domain order PKS_Docking_Nterm - PKS_KS(Modular-KS) - PKS_AT - PKS_DH - PKS_KR - PKS_PP - PKS_Docking_Cterm
- mycAIII (BAC57030.1; 3649 aa, + strand): protomycinolide IV synthase 3. predicted role: biosynthetic; domain order PKS_Docking_Nterm - PKS_KS(Modular-KS) - PKS_AT - PKS_DHt - PKS_KR - PKS_PP - PKS_KS(Modular-KS) - PKS_AT - PKS_DH - PKS_ER - PKS_KR - PKS_PP - PKS_Docking_Cterm
- mycAIV (BAC57031.1; 1582 aa, + strand): protomycinolide IV synthase 4. predicted role: biosynthetic; domain order PKS_Docking_Nterm - PKS_KS(Modular-KS) - PKS_AT - PKS_KR - PKS_PP
- mycAV (BAC57032.1; 2070 aa, + strand): protomycinolide IV synthase 5. predicted role: biosynthetic; domain order PKS_KS(Modular-KS) - PKS_AT - PKS_DH - PKS_KR - PKS_PP - Thioesterase
- mydD (BAC57033.1; 382 aa, - strand): transaminase. predicted role: biosynthetic, additional; domain order Aminotran_1_2
- mydF (BAC57034.1; 485 aa, - strand): reductase
- mydE (BAC57035.1; 438 aa, - strand): 4-dehydratase. predicted role: biosynthetic, additional; domain order Aminotran_1_2
- mydG (BAC57036.1; 241 aa, - strand): N, N-dimethyltransferase. predicted role: biosynthetic, additional
- mycB (BAC57037.1; 428 aa, - strand): glycosyltransferase. predicted role: biosynthetic, additional; domains MGT
- mydC (BAC57038.1; 412 aa, - strand): tautomerase. predicted role: biosynthetic, additional; domains p450
- mydA (BAC57039.1; 293 aa, + strand): dTDP-glucose synthase. predicted role: biosynthetic, additional; domains NTP_transf_3
- mydH (BAC57040.1; 233 aa, + strand): dTDP-4-keto, 6-deoxyglucose-3-epimerase. predicted role: biosynthetic, additional; domains dTDP_sugar_isom
- mydB (BAC57041.1; 342 aa, - strand): dTDP-glucose-4,6-dehydratase. predicted role: biosynthetic, additional; domain order NAD_binding_4
- BAC57042.1 (178 aa, + strand): hypothetical protein

References: PMID 12583909

This cluster makes mycinamicin II (MIBiG BGC0000102).

Compounds
- mycinamicin II: C37H61NO13, 727.4143 Da; SMILES CC[C@@H]1[C@]([C@@H]2[C@H](O2)/C=C/C(=O)[C@@H](C[C@@H]([C@@H]([C@H](/C=C/C(=O)O1)C)O[C@H]3[C@@H]([C@H](C[C@H](O3)C)N(C)C)O)C)C)(CO[C@H]4[C@@H]([C@@H]([C@@H]([C@H](O4)C)O)OC)OC)O; bioactivity: antibacterial; database ids pubchem:49787022